# Aortic valve disorder
Organism: Homo sapiens
Source: DisGeNet, disease

Members (4):
GATA5, NKX2-5, NOTCH1, SMAD6